Organism: Homo sapiens
Source: TRRUST v2
Content: regulatory links found by sentence-based text mining and checked by hand

Activated targets (1):
- CCND2 (cyclin D2): PMID 11511535

Repressed targets (1):
- MITF (melanocyte inducing transcription factor): PMID 15581068

Transcription factor: TRRAP (transformation/transcription domain associated protein)
